MNXR105552: Amino Acid-Polyamine-Organocation (APC)

Reaction: L-methionine (MNXM738804) [side 1] + L-phenylalanine (MNXM741664) [side 2] = L-methionine (MNXM738804) [side 2] + L-phenylalanine (MNXM741664) [side 1]
Mass and charge balanced. Transport between compartments.
EC numbers: 2.A.3.8.1

The same reaction in each source database:
- BiGG r1598 (Amino Acid-Polyamine-Organocation (APC)): L-Methionine [cytosol] + L-Phenylalanine [extracellular] = L-Phenylalanine [cytosol] + L-Methionine [extracellular]
- Rhea 71039: L-phenylalanine(out) + L-methionine(in) = L-phenylalanine(in) + L-methionine(out)
- VMH r1598: L-methionine [extracellular] + L-phenylalanine [cytosol] => L-methionine [cytosol] + L-phenylalanine [extracellular]
